OptFlux repository model iAL1006: Artificial reactions
Organism: an organism that the file does not name
5 reactions.

1. conversion between NADP(+) and NADPH (freeNADPH)
   NADP(+)_C21H28N7O17P3 ⇌ NADPH_C21H30N7O17P3  (cytosol) Closed in the default model.

2. conversion between NAD(+) and NADH (freeNADH)
   NAD(+)_C21H27N7O14P2 ⇌ NADH_C21H29N7O14P2  (cytosol) Closed in the default model.

3. artificial penicillin permease (r1468)
   artificial penicillin [cytosol] ⇌ artificial penicillin [extracellular]

4. artificial penicillin synthesis (r1467)
   isopenicillin N_C14H21N3O6S + H2O_H2O + ATP_C10H16N5O13P3 → L-2-aminoadipate_C6H11NO4 + artificial penicillin + AMP_C10H14N5O7P + diphosphate_H4O7P2  (peroxisome)

5. conversion between ADP and ATP (freeATP)
   phosphate_H3O4P + ADP_C10H15N5O10P2 ⇌ H2O_H2O + ATP_C10H16N5O13P3  (cytosol) Closed in the default model.